# Benapryzine hydrochloride (USAN)
KEGG drug D03076

Properties:
Formula: C21H27NO3. HCl
Exact mass: 377.1758
Mol weight: 377.9049

Efficacy:
Antiparkinsonian, Muscarinic acetylcholine receptor antagonist

Pathways of the targets:
Neuroactive ligand-receptor interaction (hsa04080)
Cholinergic synapse (hsa04725)

Classification:
Target-based classification of drugs > G Protein-coupled receptors > Rhodopsin family > Acetylcholine (muscarinic) > CHRM

Cross-references:
CAS: 3202-55-9
PubChem: 17397231
LigandBox: D03076
